REEP2 (Homo sapiens): relations recorded in Comparative Toxicogenomics Database
Gene-to-gene relations here were derived automatically, often by joining two papers through a shared chemical. They need not mean that one gene acts on the other.

REEP2 has its expression controlled by PPARA [PMID 19710929]; TGFB1 [PMID 30165855].
REEP2 is affected by 17beta-estradiol [PMID 30165855]; Arsenic [PMID 18414638]; CGP 52608 [PMID 28238834]; N(alpha)-methyl-L-tryptophan [PMID 31054353]; Resveratrol [PMID 23557933]; acrolein [PMID 32699268]; aflatoxin B1 [PMID 21632981, 21641981, 22100608, 30157460]; aldehyde [PMID 25014914]; alpha-pinene [PMID 32699268]; aristolochic acid A [PMID 33212167]; benzo[a]pyrene [PMID 20106945, 21632981, 26238291, 32234424]; benzo[a]pyrene diol epoxide I [PMID 26238291]; bis(2-chloroethyl) sulfide [PMID 25102026]; butanal [PMID 26079696]; cisplatin [PMID 27392435]; copper(II) sulfate [PMID 19549813]; cyclosporin A [PMID 27989131]; mifepristone [PMID 17584828]; ozone [PMID 32699268]; paracetamol [PMID 22230336, 33387578]; pentanal [PMID 26079696]; pirinixic acid [PMID 19710929]; propanal [PMID 26079696]; trichostatin A [PMID 28542535]; volatile organic compound [PMID 32699268].
REEP2 is in a complex with RORA.